Organism: Xanthobacter versatilis

Sub-pathway: isopentenyl diphosphate from 1-deoxy-D-xylulose 5-phosphate
Step 3 of 6: 4-diphosphocytidyl-2-C-methyl-D-erythritol kinase, gene ispE (Xaut_1381), UniProt A7IF36, EC 2.7.1.148
  4-CDP-2-C-methyl-D-erythritol + ATP = 4-CDP-2-C-methyl-D-erythritol 2-phosphate + ADP + H(+) [RHEA:18437]
  Evidence for the pathway: by sequence model

Pathway: isopentenyl diphosphate biosynthesis via DXP pathway (isoprenoid biosynthesis) in Xanthobacter versatilis.
